RING1
Type: protein
Organism: Homo sapiens
Identifier: Q06587
Protein name: E3 ubiquitin-protein ligase RING1

Targets:
RING1 up-regulates FHL1 by binding. PMID 14999091
RING1 down-regulates the activity of Histone H2A (protein family) by ubiquitination. PMID 16359901